Signaling pathways of leptin and insulin in the CNS
Leptin and insulin signaling in dopaminergic neurons: relationship between energy balance and reward system. Doan V. Khanh, et al. Front Psychol. 2014;5:846. PMC4124796, FIGURE 1

Signaling pathways of leptin and insulin in the CNS. (A) Leptin and insulin pathways converge on IRS/PI3K/Akt axis in arcuate nucleus of the hypothalamus. Binding of insulin and leptin to their receptors leads to the phosphorylation of IRS2 which activates PI3K to facilitate the phosphorylation of Akt by PDK. Akt activation finally phosphorylates and excludes FoxO1 from nucleus to inactivate it. FoxO1 is known as a repressor of POMC expression, but as an activator of AgRP expression. Expression of POMC and AgRP is also regulated by JAK/STAT3 pathway. Once leptin binds to its receptor, STAT3 is phosphorylated by JAK and is dimerized. The active dimeric form of STAT3 translocates to the nucleus where it inhibits AgRP and activates POMC expression. (B) Schematic diagram of insulin and leptin signaling in DA neurons. InR, insulin receptor; LepR, leptin receptor; IRS, insulin receptor substrate; PIP2, phosphatidylinositol-4,5-biphosphate; ROCK1, Rho-kinase 1; PIP3, phosphatidylinositol-3,4,5-triphosphate; PI3K, phosphatidylinositol 3-OH kinase; PDK1, phosphoinositide-dependent kinase-1; Akt, protein kinase B; FoxO1, forkhead transcription factor O1; JAK, Janus kinase; STAT3, signal transducer and activator of transcription 3; POMC, proopiomelanocortin; AgRP, agouti-related protein.

Automatic matches of the figure's words to Homo sapiens gene names (unchecked): PDK1, LEPR, INSR, IRS2, FOXO1, POMC, AGRP
